PLAGL1 (Homo sapiens): relations recorded in Comparative Toxicogenomics Database
Pathway Commons computed the links between genes from records about chemicals. Many just mean that two genes share a chemical or a treatment in the cited papers.

PLAGL1 has its expression controlled by INS [PMID 28628672]; NOG [PMID 27188386].
PLAGL1 is affected by (-)-epigallocatechin 3-gallate [PMID 22079256]; 3-isobutyl-1-methyl-7H-xanthine [PMID 28628672]; 5-aza-2'-deoxycytidine [PMID 16367923]; Aroclor 1254 [PMID 16934159]; Arsenic [PMID 25304211]; CGP 52608 [PMID 28238834]; N(alpha)-methyl-L-tryptophan [PMID 31054353]; Vitamin E [PMID 19244175]; aflatoxin B1 [PMID 27153756]; all-trans-retinoic acid [PMID 16604517, 21934132, 23724009]; aristolochic acid A [PMID 33212167]; benzo[a]pyrene [PMID 27901495]; benzo[a]pyrene diol epoxide I [PMID 20018196]; bisphenol A [PMID 30816183, 32145629, 32156529, 32528016, 34947998, 36232920]; bisphenol F [PMID 28628672]; cadmium atom [PMID 35301059]; cadmium dichloride [PMID 26472689]; carbamazepine [PMID 25979313]; cobalt dichloride [PMID 19376846]; copper(II) oxide [PMID 22077320]; coumarin [PMID 35688186]; crocidolite asbestos [PMID 17331233]; cyclosporin A [PMID 25562108]; dexamethasone [PMID 28628672]; dorsomorphin [PMID 27188386].
PLAGL1 is affected by ethyl methanesulfonate [PMID 23649840]; geraniol [PMID 27683099]; indometacin [PMID 28628672]; kojic acid [PMID 16595896]; lead(0) [PMID 26115033]; levonorgestrel [PMID 19074003]; lithium chloride [PMID 23527032]; methotrexate [PMID 21678067]; methylarsonous acid [PMID 20886546]; methylmercury chloride [PMID 23179753]; nickel sulfate [PMID 16166746, 22714537]; paracetamol [PMID 17562736, 25458485]; phenylmercury acetate [PMID 26272509, 27188386]; potassium chromate [PMID 22079256]; quercetin [PMID 21632981]; riboflavin [PMID 16109485]; sodium arsenite [PMID 22714537]; tert-butyl hydroperoxide [PMID 15336504]; testosterone undecanoate [PMID 19074003]; trichostatin A [PMID 24935251, 26272509, 27188386]; urethane [PMID 28818685]; valproic acid [PMID 19101580, 24896083, 24935251, 29154799]; vorinostat [PMID 27188386].
PLAGL1 is in a complex with RORA.